acana (ZFIN:ZDB-GENE-050208-221)
GO-CAM causal activity model. Organism: Danio rerio.

Annotated activities:
- acana acts causally upstream of or within outflow tract morphogenesis [mutant phenotype: PMID 28986054]